LDHB (lactate dehydrogenase B)
Signalling relations curated in SPIKE. Organism: Homo sapiens.

- Interacts with: YWHAZ [PMID 15161933]; TBK1 (Y2H) [PMID 14743216, 17145710]; H2AX (IP) [PMID 20000738]